Decrease, Translocator protein (TSPO)
Key event 289, AOP-Wiki

Level of organisation: Cellular
Cell type: steroid hormone secreting cell
Component: process gene expression (GO:0010467), object translocator protein (PR:000016757), action decreased
Upstream events: Activation, PPARα
Downstream events: Reduction, Cholesterol transport in mitochondria
Taxa (evidence): Homo sapiens (high), rat (high), Mus musculus (moderate)

Part of:
- PPARα activation in utero leading to impaired fertility in males (AOP 18, as key event)

How it works:
Biological state
Translocator protein (TSPO), previously known as the peripheral benzodiazepine receptor (PBR), is a mitochondrial outer membrane protein implicated in cholesterol import to the inner mitochondrial membrane (Besman et al. 1989).
Biological compartments
The TSPO is present in virtually all mammalian peripheral tissues (Zisterer and Williams 1997), however highly prominent TSPO protein expression has been identified in steroidogenic tissues (R. R. Anholt et al. 1985), (Wang, Fan, and Papadopoulos 2012). The presence of TSOP has been confirmed in Leydig and Sertoli cells (Morohaku, Phuong, and Selvaraj 2013), granulosa cells (Amsterdam and Suh 1991) and to a lesser extent in thecal cells (Morohaku, Phuong, and Selvaraj 2013). In subcellular fractions, binding sites for the TSOP have been identified to be present in the outer mitochondrial membrane (OMM) (R. R. Anholt et al. 1985), (R. Anholt et al. 1986). Transcriptional regulation of TSPO genes has been examined and recently reviewed (Morohaku, Phuong, and Selvaraj 2013).
General role in biology: regulation of lipid transport
TSPO mediates the delivery of the substrate cholesterol to the inner mitochondrial side chain cleavage enzyme P450scc (Besman et al. 1989). TSPO ligands stimulate steroidogenesis and induce cholesterol movement from the outer mitochondrial membrane (OMM) to the inner mitochondrial membrane (IMM) (Besman et al. 1989).

How it is measured or detected:
TSPO levels can be assayed by standard methods for assessment of gene expression levels like qPCR or direct protein levels by Western blot.
The level of TSPO as well as other steroidogenic protein can be measured in vitro cultured Leydig cells. The methods for culturing Leydig cells can be found in the Database Service on Alternative Methods to animal experimentation (DB-ALM): Leydig Cell-enriched Cultures [1], Testicular Organ and Tissue Culture Systems [2].
Uncertainties and Inconsistencies
This information needs to be moved to a key event relationship page.
TSPO -knockout mice have shown embryonic lethality (Lacapère and Papadopoulos 2003); in contrast recent findings have shown no effect on viability of foetuses (Tu et al. 2014). Aberrant TSPO levels have been linked to multiple diseases, including cancer, endocrine disorders, brain injury, neurodegeneration, ischemia-reperfusion injury and inflammatory diseases (Wang, Fan, and Papadopoulos 2012). However, recent studies have shown opposite results. Peripheral benzodiazepine receptor/translocator protein global knock-out mice are viable and show no effects on steroid hormone biosynthesis (Tu et al. 2014), (Morohaku et al. 2014). As stated in a recent review "At this point in time, a functional designation for TSPO is still actively being sought" (Selvaraj, Stocco, and Tu 2015).

Taxonomic applicability:
TSPO is a protein that shows high DNA sequence conservation from bacteria to mammals. It is expressed ubiquitously, but most abundant in steroidogenic cells (Yeliseev, Krueger, and Kaplan 1997).

References:
Amsterdam, A. & Suh, B.S., 1991. An inducible functional peripheral benzodiazepine receptor in mitochondria of steroidogenic granulosa cells. Endocrinology, 129(1), pp.503–10.
Anholt, R. et al., 1986. The peripheral-type benzodiazepine receptor. Localization to the mitochondrial outer membrane. J. Biol. Chem., 261(2), pp.576–583.
Anholt, R.R. et al., 1985. Peripheral-type benzodiazepine receptors: autoradiographic localization in whole-body sections of neonatal rats. The Journal of pharmacology and experimental therapeutics, 233(2), pp.517–26.
Besman, M.J. et al., 1989. Identification of des-(Gly-Ile)-endozepine as an effector of corticotropin-dependent adrenal steroidogenesis: stimulation of cholesterol delivery is mediated by the peripheral benzodiazepine receptor. Proceedings of the National Academy of Sciences of the United States of America, 86(13), pp.4897–901.
Lacapère, J.J. & Papadopoulos, V., 2003. Peripheral-type benzodiazepine receptor: structure and function of a cholesterol-binding protein in steroid and bile acid biosynthesis. Steroids, 68(7-8), pp.569–85.
Morohaku, K. et al., 2014. Translocator protein/peripheral benzodiazepine receptor is not required for steroid hormone biosynthesis. Endocrinology, 155(1), pp.89–97. Morohaku, K., Phuong, N.S. & Selvaraj, V., 2013. Developmental expression of translocator protein/peripheral benzodiazepine receptor in reproductive tissues. W. Yan, ed. PloS one, 8(9), p.e74509.
Papadopoulos, V. et al., 1997. Targeted disruption of the peripheral-type benzodiazepine receptor gene inhibits steroidogenesis in the R2C Leydig tumor cell line. The Journal of biological chemistry, 272(51), pp.32129–35.
Tu, L.N. et al., 2014. Peripheral benzodiazepine receptor/translocator protein global knock-out mice are viable with no effects on steroid hormone biosynthesis. The Journal of biological chemistry, 289(40), pp.27444–54.
Wang, H.-J., Fan, J. & Papadopoulos, V., 2012. Translocator protein (Tspo) gene promoter-driven green fluorescent protein synthesis in transgenic mice: an in vivo model to study Tspo transcription. Cell and tissue research, 350(2), pp.261–75.
Yeliseev, A.A., Krueger, K.E. & Kaplan, S., 1997. A mammalian mitochondrial drug receptor functions as a bacterial “oxygen” sensor. Proceedings of the National Academy of Sciences of the United States of America, 94(10), pp.5101–6. Zisterer, D.M. & Williams, D.C., 1997. Peripheral-type benzodiazepine receptors. General pharmacology, 29(3), pp.305–14.